Pathway: L-valine biosynthesis
Organism: Streptococcus pneumoniae (strain CGSP14)

Class: Amino-acid biosynthesis

Sub-pathway: L-valine from pyruvate
Step 2 of 4: Ketol-acid reductoisomerase (NADP(+)), gene ilvC (SPCG_0441), UniProt B2ILY8, EC 1.1.1.86
  (2R)-2,3-dihydroxy-3-methylbutanoate + NADP(+) = (2S)-2-acetolactate + NADPH + H(+) [RHEA:22068]
  (2R,3R)-2,3-dihydroxy-3-methylpentanoate + NADP(+) = (S)-2-ethyl-2-hydroxy-3-oxobutanoate + NADPH + H(+) [RHEA:13493]
  Cofactors: Mg(2+)
  Function: Involved in the biosynthesis of branched-chain amino acids (BCAA). Catalyzes an alkyl-migration followed by a ketol-acid reduction of (S)-2-acetolactate (S2AL) to yield (R)-2,3-dihydroxy-isovalerate. In the isomerase reaction, S2AL is rearranged via a Mg-dependent methyl migration to produce 3-hydroxy-3-methyl-2-ketobutyrate (HMKB). In the reductase reaction, this 2-ketoacid undergoes a metal-dependent reduction by NADPH to yield (R)-2,3-dihydroxy-isovalerate.
  Evidence for the pathway: by sequence model
Step 3 of 4: Dihydroxy-acid dehydratase, gene ilvD (SPCG_2095), UniProt B2IN52, EC 4.2.1.9
  (2R)-2,3-dihydroxy-3-methylbutanoate => 3-methyl-2-oxobutanoate + H2O [RHEA:24809]
  (2R,3R)-2,3-dihydroxy-3-methylpentanoate => (S)-3-methyl-2-oxopentanoate + H2O [RHEA:27694]
  Cofactors: [2Fe-2S] cluster, Mg(2+)
  Evidence for the pathway: by sequence model
